picropodophyllin
Mus musculus, Comparative Toxicogenomics Database, MeSH C415032

Picropodophyllin results in increased expression of mRNA:
- Il6 (PMID 21371294)

Interactions in context:
- [picropodophyllin co-treated with IGF1 protein] results in increased expression of TNF mRNA (PMID 21371294)
- [picropodophyllin co-treated with Lipopolysaccharides] inhibits the reaction [IGF1 protein results in decreased expression of IL1B mRNA] (PMID 21371294)
- [picropodophyllin co-treated with Lipopolysaccharides] inhibits the reaction [IGF1 protein results in decreased expression of IL6 mRNA] (PMID 21371294)
- [picropodophyllin co-treated with Lipopolysaccharides] inhibits the reaction [IGF1 protein results in decreased expression of TLR4 mRNA] (PMID 21371294)
- [picropodophyllin co-treated with Lipopolysaccharides] inhibits the reaction [IGF1 protein results in decreased expression of TNF mRNA] (PMID 21371294)
- picropodophyllin inhibits the reaction [IGF1 protein results in decreased expression of TLR4 mRNA] (PMID 21371294)
- picropodophyllin inhibits the reaction [IGF1 protein results in increased expression of IL1B mRNA] (PMID 21371294)
- picropodophyllin promotes the reaction [IGF1 protein results in increased expression of IL6 mRNA] (PMID 21371294)
- picropodophyllin binds to and results in decreased activity of IGF1R protein (PMID 21371294)
- [picropodophyllin co-treated with Lipopolysaccharides] results in increased expression of IL1B mRNA (PMID 21371294)
- [picropodophyllin co-treated with Lipopolysaccharides] results in increased expression of IL6 mRNA (PMID 21371294)

Effects on cell and tissue processes:
- picropodophyllin affects positive regulation of apoptotic process, in Embryonic Stem Cells, Cell Line (PMID 23143138)
- picropodophyllin affects positive regulation of apoptotic process, in Neural Stem Cells, Cell Line (PMID 23143138)
